Most common target genes and mTOR pathway regulated by the differentially expressed exosomal miRNAs
Peripheral Circulating Exosomal miRNAs Potentially Contribute to the Regulation of Molecular Signaling Networks in Aging. Hongxia Zhang, et al. Int J Mol Sci. 2020 Mar;21(6):1908. PMC7139634, Figure 6

The most common target genes and mTOR pathway regulated by the differentially expressed exosomal miRNAs. (A) EIF4EBP1, INSR, PDPK1, PTEN, PXN, and IGF-1R are the most common network genes targeted by the prominent circulating exosomal miRNAs including miR-187-3p, miR-203b-3p, miR-202-3p, miR-378a-3p, miR-199a-5p, and miR-145-5p. (B) IPA networks showing the regulatory effects of the differentially expressed miRNAs from rat serum on mTOR signaling.

Text mining of the figure suggests these Homo sapiens genes: MTOR, INSR, PTEN, EIF4EBP1, IGF1, PDPK1, PXN
